BioModels BIOMD0000000585: Rateitschak2012 - Interferon-gamma (IFNγ) induced STAT1 signalling (PC_IFNg100)

Organism: Rattus
Publication: PMID 23284277
Annotated as: GO:0007259, GO:0034341

Rateitschak2012 - Interferon-gamma (IFNγ) induced STAT1 signalling (PC_IFNg100)
This model is described in the article:
Parameter identifiability and sensitivity analysis predict targets for enhancement of STAT1 activity in pancreatic cancer and stellate cells.
Rateitschak K, Winter F, Lange F, Jaster R, Wolkenhauer O.
PLoS Comput. Biol. 2012; 8(12): e1002815
Abstract:
The present work exemplifies how parameter identifiability analysis can be used to gain insights into differences in experimental systems and how uncertainty in parameter estimates can be handled. The case study, presented here, investigates interferon-gamma (IFNγ) induced STAT1 signalling in two cell types that play a key role in pancreatic cancer development: pancreatic stellate and cancer cells. IFNγ inhibits the growth for both types of cells and may be prototypic of agents that simultaneously hit cancer and stroma cells. We combined time-course experiments with mathematical modelling to focus on the common situation in which variations between profiles of experimental time series, from different cell types, are observed. To understand how biochemical reactions are causing the observed variations, we performed a parameter identifiability analysis. We successfully identified reactions that differ in pancreatic stellate cells and cancer cells, by comparing confidence intervals of parameter value estimates and the variability of model trajectories. Our analysis shows that useful information can also be obtained from nonidentifiable parameters. For the prediction of potential therapeutic targets we studied the consequences of uncertainty in the values of identifiable and nonidentifiable parameters. Interestingly, the sensitivity of model variables is robust against parameter variations and against differences between IFNγ induced STAT1 signalling in pancreatic stellate and cancer cells. This provides the basis for a prediction of therapeutic targets that are valid for both cell types.

Compartments: cell (size 1)

Species
- Ifng: initial 100; fixed
- II: initial 0; fixed
- d1: initial 0; fixed
- d2: initial 0; fixed
- d3: initial 0; fixed
- d4: initial 0; fixed
- STAT1D: symbol Stat1Pd; initial 0; fixed
- STAT1Dn: symbol Stat1Pdn; initial 0; fixed
- i1: initial 0; fixed
- i2: initial 0; fixed
- i3: initial 0; fixed
- i4: initial 0; fixed
- j1: initial 0; fixed
- j2: initial 0; fixed
- j3: initial 0; fixed
- j4: initial 0; fixed
- Ir: initial 0.05721; fixed
- STAT1Uc: symbol Stat1U; initial 0.950418; fixed
- STAT1Un: symbol Stat1Un; initial 0.661213; fixed
- SOCS1: symbol mRNA; initial 0.108325; fixed
- STAT1 (observed): symbol Stat1ex; initial 0.805816; fixed; Ensembl ENSG00000115415; hgnc STAT1
- STAT1c (observed): symbol Stat1cex; initial 0.710625; fixed
- STAT1n (observed): symbol Stat1nex; initial 0.805695; fixed
- STAT1D (observed): symbol Stat1Pex; initial 0; fixed
- STAT1Dc (observed): symbol Stat1Pcex; initial 0; fixed
- STAT1Dn (observed): symbol Stat1Pnex; initial 0; fixed
- SOCS1 (observed): symbol Socs1ex; initial 0.108325; fixed; hgnc SOCS1; Ensembl ENSG00000185338
- RSNC (observed): symbol RSNCex; initial 0.695708; fixed

Rules and equations
- Stat1cex = (Stat1U + Stat1Pd) * scale_Stat1cex
- Stat1ex = (Stat1U + Stat1Pd + Stat1Un + Stat1Pdn) / 2
- RSNCex = (Stat1Un + Stat1Pdn) / (Stat1U + Stat1Pd)
- Socs1ex = mRNA
- Stat1Pnex = Stat1Pdn * scale_Stat1Pnex
- Stat1Pcex = Stat1Pd * scale_Stat1Pcex
- Stat1Pex = (Stat1Pd + Stat1Pdn) / 2 * scale_Stat1Pex
- Stat1nex = (Stat1Un + Stat1Pdn) * scale_Stat1nex
- d(Ifng)/dt = -k1 * Ifng * Ir
- d(II)/dt = k1 * Ifng * Ir
- d(d1)/dt = 4 * (II - d1) / taud
- d(d2)/dt = 4 * (d1 - d2) / taud
- d(d3)/dt = 4 * (d2 - d3) / taud
- d(d4)/dt = 4 * (d3 - d4) / taud
- d(Stat1Pd)/dt = k4 * II * Stat1U / (1 + k14 * j4) - k6 * Stat1Pd
- d(Stat1Pdn)/dt = k6 * Stat1Pd - k5 * Stat1Pdn
- d(i1)/dt = 4 * (Stat1Pdn - i1) / tau
- d(i2)/dt = 4 * (i1 - i2) / tau
- d(i3)/dt = 4 * (i2 - i3) / tau
- d(i4)/dt = 4 * (i3 - i4) / tau
- d(j1)/dt = 4 * (mRNA - j1) / tauj
- d(j2)/dt = 4 * (j1 - j2) / tauj
- d(j3)/dt = 4 * (j2 - j3) / tauj
- d(j4)/dt = 4 * (j3 - j4) / tauj
- d(Ir)/dt = -k1 * Ifng * Ir
- d(Stat1U)/dt = k3 * d4 + k12 * Stat1Un - k11 * Stat1U - k4 * II * Stat1U / (1 + k14 * j4)
- d(Stat1Un)/dt = k11 * Stat1U - k12 * Stat1Un + k5 * Stat1Pdn
- d(mRNA)/dt = k13 + k9 * i4 - k10 * mRNA

Parameters
k1 = 0.00094915; k3 = 0.0959796; k4 = 0.0997621; k5 = 298.763; k6 = 0.0666851; k9 (k7) = 4179.56; k10 (k8) = 0.0583427; k11 (k9) = 8.90244; k12 (k10) = 12.2679; k13 (k11) = 0.00949819; k14 (k12) = 0.748449; taud (tau_1) = 277.363
tau (tau_2) = 79.3354; tauj (tau_3) = 451.937; scale_Stat1ex (WB_STAT1) = 1; scale_Stat1cex (WB_STAT1c) = 0.747697; scale_Stat1nex (WB_STAT1n) = 1.21851; scale_Stat1Pex (WB_STAT1D) = 34.4009; scale_Stat1Pcex (WB_STAT1Dc) = 19.0574; scale_Stat1Pnex (WB_STAT1Dn) = 91677.7; scale_Socs1ex (PCR_SOCS1) = 1; scale_RSNCex = 1